L-threonine biosynthesis in Prochlorococcus marinus (strain SARG / CCMP1375 / SS120)

Class: Amino-acid biosynthesis

Sub-pathway: L-threonine from L-aspartate
Step 2 of 5: Aspartate-semialdehyde dehydrogenase, gene asd (Pro_1814), UniProt P49420, EC 1.2.1.11
  L-aspartate 4-semialdehyde + phosphate + NADP(+) = 4-phospho-L-aspartate + NADPH + H(+) [RHEA:24284]
  Function: Catalyzes the NADPH-dependent formation of L-aspartate-semialdehyde (L-ASA) by the reductive dephosphorylation of L-aspartyl-4-phosphate.
  Evidence for the pathway: by sequence model
Step 4 of 5: Homoserine kinase, gene thrB (Pro_1066), UniProt Q7VBM6, EC 2.7.1.39
  L-homoserine + ATP = O-phospho-L-homoserine + ADP + H(+) [RHEA:13985]
  Location: Cytoplasm
  Function: Catalyzes the ATP-dependent phosphorylation of L-homoserine to L-homoserine phosphate.
  Evidence for the pathway: by sequence model
